Pathway: 1,4-dihydroxy-2-naphthoate biosynthesis
Organism: Shewanella halifaxensis (strain HAW-EB4)

Class: Quinol/quinone metabolism

Sub-pathway: 1,4-dihydroxy-2-naphthoate from chorismate
Step 2 of 7: 2-succinyl-5-enolpyruvyl-6-hydroxy-3-cyclohexene-1-carboxylate synthase, gene menD (Shal_0297), UniProt B0TNX0, EC 2.2.1.9
  isochorismate + 2-oxoglutarate + H(+) = 5-enolpyruvoyl-6-hydroxy-2-succinyl-cyclohex-3-ene-1-carboxylate + CO2 [RHEA:25593]
  Cofactors: Mg(2+), Mn(2+), thiamine diphosphate
  Evidence for the pathway: by sequence model
